Text mining of the figure suggests these Homo sapiens genes: IGF1, GRN, STAT3, BAD, IGF1R

Caption: IGF signaling pathway. Gene expression involved in the IGF1 signaling pathway. Genes in red are over expressed in oocytes. Genes in green are over expressed in GCs. Relative expression of IGF1 and IGF1R from RNAseq data in the graph. The Y axis corresponds to RNA-seq normalized read counts.
Paper: An overview of gene expression dynamics during early ovarian folliculogenesis: specificity of follicular compartments and bi-directional dialog. Agnes Bonnet, et al. BMC Genomics. 2013;14:904-904. PMC3890531, Figure 4
Pathway figure: IGF signaling pathway
